Organism: Renibacterium salmoninarum (strain ATCC 33209 / DSM 20767 / JCM 11484 / NBRC 15589 / NCIMB 2235)

Sub-pathway: isopentenyl diphosphate from 1-deoxy-D-xylulose 5-phosphate
Step 5 of 6: 4-hydroxy-3-methylbut-2-en-1-yl diphosphate synthase (flavodoxin), gene ispG (RSal33209_0641), UniProt A9WR14, EC 1.17.7.3
  (2E)-4-hydroxy-3-methylbut-2-enyl diphosphate + oxidized [flavodoxin] + H2O + 2 H(+) = 2-C-methyl-D-erythritol 2,4-cyclic diphosphate + reduced [flavodoxin] [RHEA:43604]
  Cofactors: [4Fe-4S] cluster
  Function: Converts 2C-methyl-D-erythritol 2,4-cyclodiphosphate (ME-2,4cPP) into 1-hydroxy-2-methyl-2-(E)-butenyl 4-diphosphate.
  Evidence for the pathway: by sequence model

Pathway: isopentenyl diphosphate biosynthesis via DXP pathway (isoprenoid biosynthesis) in Renibacterium salmoninarum (strain ATCC 33209 / DSM 20767 / JCM 11484 / NBRC 15589 / NCIMB 2235).
